Angiotonin (cpd01445) in ModelSEED biochemistry

formula C50H71N13O12, charge 0, mass 1045.0; SMILES CC[C@H](C)[C@H](NC(=O)[C@H](Cc1ccc(O)cc1)NC(=O)[C@@H](NC(=O)[C@H](CCCNC(N)=[NH2+])NC(=O)[C@@H]([NH3+])CC(=O)[O-])C(C)C)C(=O)N[C@@H](Cc1cnc[nH]1)C(=O)N1CCC[C@H]1C(=O)N[C@@H](Cc1ccccc1)C(=O)[O-]; InChIKey CZGUSIXMZVURDU-JZXHSEFVSA-N

Synonyms: Angiotensin; Angiotensin II; Asp-Arg-Val-Tyr-Ile-His-Pro-Phe; Hypertensin; angiotensin II; angiotensin-2

KEGG C02135; MetaCyc CPD-12082; ChEBI 58506

Formed in:
- H2O [inside] + ATP [inside] + Angiotonin [outside] => ADP [inside] + Phosphate [inside] + H+ [inside] + Angiotonin [inside] (rxn18633, EC 3.6.3.23)
- H2O + Angiotensin I => H+ + Angiotonin + His-Leu (rxn48423)
Consumed in:
- H2O + Angiotonin <=> L-Phenylalanine + Angiotensin (1-7) (rxn16377, EC 3.4.17.23)
- H2O + Angiotonin <=> L-Aspartate + Angiotensin III (rxn58560)